Secobarbital Drug Metabolism Action Pathway (SMP0142875, PW144543)

Organism: Homo sapiens
Category: Metabolite Pathway / Drug Action

Compounds and other labels in the diagram
Secobarbital